BRR6 (SGD:S000003216)
GO-CAM causal activity model. Organism: Saccharomyces cerevisiae S288C.

Annotated activities:
- BRR6 acts in lipid homeostasis [genetic interaction, mutant phenotype: PMID 20016074, PMID 26432634]
- BRR6 acts causally upstream of or within nuclear membrane fusion (part of nuclear pore complex assembly) [mutant phenotype: PMID 41699387]
- BRR6 acts in nuclear envelope organization [mutant phenotype: PMID 20016074]
Other statements:
- BRR6 (active in nuclear inner membrane) [direct assay: PMID 29439116]
- BRR6 (active in nuclear outer membrane) [direct assay: PMID 29439116]
- BRR6 (located in cell periphery) [high throughput direct assay: PMID 26928762]
- BRR6 (located in endoplasmic reticulum) [high throughput direct assay: PMID 26928762]
- BRR6 (located in nuclear envelope) [direct assay: PMID 11483521]
- BRR6 (located in nuclear envelope) [direct assay: PMID 26432634]